Kinetic measurements of one enzymatic reaction
Staphylococcus aureus: 2',3'-cyclic-nucleotide 2'-phosphodiesterase (EC 3.1.4.16), rny (Q2FZ08). Source: Phosphodiesterase activity of CvfA is required for virulence in Staphylococcus aureus (PMID 17951247).
  forward direction; recombinant; pH 9, 37 °C; kcat 0.91 s^-1, concentration(2',3'-Cyclic AMP) 0 to 0.04 M, Km(2',3'-Cyclic AMP) 0.017 M, Vmax 1.55e-05 mol s^-1 g^-1

Reaction: H2O + 2',3'-Cyclic AMP <-> Adenosine 3'-phosphate (SABIO-RK)